MNXR201392: reaction in the MetaNetX namespace

Reaction: 2 reduced [NADPH--hemoprotein reductase] (MNXM1090405) + 3-dehydro-6-deoxo-28-norteasterone (MNXM1376323) + 2 O2 (MNXM735438) = 2 oxidized [NADPH--hemoprotein reductase] (MNXM1090406) + 6-dehydro-28-norteasterone (MNXM1376325) + 3 H2O (WATER)
Not balanced or not checked.
Compounds:
- reduced [NADPH--hemoprotein reductase] (MNXM1090405; rheaG:11964)
- 3-dehydro-6-deoxo-28-norteasterone (MNXM1376323; chebi:188989), C27H46O3, charge 0, SMILES CC(C)C[C@@H](O)[C@H](O)[C@@H](C)[C@H]1CC[C@H]2[C@@H]3CC[C@H]4CC(=O)CC[C@]4(C)[C@H]3CC[C@]12C
- O2 (MNXM735438; chebi:15379), O2, charge 0, SMILES O=O
- oxidized [NADPH--hemoprotein reductase] (MNXM1090406; rheaG:11965)
- 6-dehydro-28-norteasterone (MNXM1376325; chebi:188991), C27H44O4, charge 0, SMILES CC(C)C[C@@H](O)[C@H](O)[C@@H](C)[C@H]1CC[C@H]2[C@@H]3CC(=O)[C@H]4CC(=O)CC[C@]4(C)[C@H]3CC[C@]12C
- H2O (WATER; mnx:WATER), H2O, charge 0, SMILES [H]O[H]

The same reaction in each source database:
- Rhea 70123: 3-dehydro-6-deoxo-28-norteasterone + 2 reduced [NADPH--hemoprotein reductase] + 2 O2 = 6-dehydro-28-norteasterone + 2 oxidized [NADPH--hemoprotein reductase] + 3 H2O + 2 H(+)
